EC 6.1.1.2: tryptophan-tRNA ligase (BRENDA) (part 1 of 6)
Reaction: ATP + L-tryptophan + tRNATrp = AMP + diphosphate + L-tryptophyl-tRNATrp
Class: Ligases > Forming carbon-oxygen bonds > Ligases forming aminoacyl-tRNA and related compounds
Synonyms: (Mt)TrpRS, BsTRpRS, drTrpRS II, EcTrpRS, hTrpRS, hWRS, IFP53, mini tryptophanyl-tRNA synthetase, mini-TrpRS, More, Synthetase, tryptophanyl-transfer ribonucleate, T2-TrpRS, Trp-RS, TrpRS, TrpRS II, TrpRS1, TrpRS2, Tryptophan translase, Tryptophan--tRNA ligase, Tryptophanyl ribonucleic synthetase, tryptophanyl tRNA synthase, tryptophanyl tRNA synthetase, Tryptophanyl-transfer ribonucleate synthetase, Tryptophanyl-transfer ribonucleic acid synthetase, Tryptophanyl-transfer ribonucleic synthetase, Tryptophanyl-transfer RNA synthetase, Tryptophanyl-tRNA synthase, Tryptophanyl-tRNA synthetase, tryptophanyl-tRNA synthetase II, tryptophanyl-tRNA synthetase1, tryptophanyl-tRNA synthetase2, trytophanyl-tRNA synthetase, tyrosyl tRNA synthetase, WARS, WARS2, WRS
KEGG pathways: Aminoacyl-tRNA biosynthesis
MetaCyc pathways: tRNA charging
BRENDA pathways: tryptophan metabolism

Protein in Homo sapiens: studied in [Kisselev 1993, Ewalt 2002, Paley 1999, Ivanova 1998, Xu 2001, Wakasugi 2005, Boasso 2005, Tzima 2005, Paley 2007, Ghanipour 2009, Lee 2015]; WARS2 (Q9UGM6) (mitochondrial specific isozyme containing a mitochondrial localization signal sequence) [Jorgensen 2000]; WARS1 (P23381) (recombinant purified native and selenomethionyl-enzyme) [Yu 2004]; 2 enzyme isoforms by alternative splicing in vivo, i.e. full-length and mini enzyme [Liu 2004]; WARS1 (P23381) [Yang 2003, Kise 2004, Yang 2004, Wakasugi 2007, Yang 2006, Shen 2006, Shen 2008, Wakasugi 2010a, Wakasugi 2010b, Hansia 2009, Hjelm 2010, Zhou 2010a, Bhattacharyya 2010, Ahn 2016, Nakamoto 2016]; WARS1 (P23381) (gene trpS) [Guo 2007]
Reaction and mechanism in Homo sapiens: ATP + L-tryptophan + tRNATrp = AMP + diphosphate + L-tryptophyl-tRNATrp (wide opening active site that adopts a compact conformation, modeling of substrate recognition and binding) [Yu 2004]; ATP + L-tryptophan + tRNATrp = AMP + diphosphate + L-tryptophyl-tRNATrp active site, 2 critical positions for amino acid discrimination [Yang 2003]; ATP + L-tryptophan + tRNATrp = AMP + diphosphate + L-tryptophyl-tRNATrp (recognition of Trp is by an induced-fit mechanism involving conformational change of the AIDQ motif that creates a perfect pocket for the binding and activation of Trp and causes coupled movements of the N-terminal and C-terminal domains. The KMSAS loop has an inherent flexibility and binding of ATP stabilizes it in a closed conformation that secures the position of ATP for catalysis. Structural data indicate that the catalytic mechanism of the Trp activation reaction by hTrpRS involves more moderate conformational changes of the structural elements at the active site compared to bacterial TrpRS) [Shen 2008]
Natural substrates and products in Homo sapiens: ATP + L-tryptophan + tRNATrp -> AMP + diphosphate + L-tryptophan-tRNATrp (enzyme contributes to biological processes involving cell signaling such as angiogenesis regulation) [Ewalt 2002]; the enzymes C-terminal domain, an EMAP II-like protein, inhibits angiogenesis signaling pathways and the development of blood vessels [Ewalt 2002]; ATP + L-tryptophan + tRNATrp -> AMP + diphosphate + L-tryptophan-tRNATrp [Paley 1999, Jorgensen 2000, Yu 2004, Ivanova 1998, Yang 2003, Xu 2001]; the catalytic fragment exhibits potent angiostatic activity [Yu 2004]; ATP + L-tryptophan + tRNATrp -> AMP + diphosphate + L-tryptophan-tRNATrp (full-length and mini enzyme isoforms, enzyme expression is regulated by a dual system of interferon gamma and interferon regulatory factor 1 via 2 specific tandem promoters leading to alternative splicing) [Liu 2004]; mini isozyme specifically shows anti-proliferative and anti-angiogenic activity [Liu 2004]; interferon-gamma-inducible enzyme. Exposure to soluble cytotoxic T lymphocyte antigen-4 induces increased expression of tryptophanyl-tRNA synthetase in unseparated peripheral blood mononuclear cells, as well as in monocyte-derived mature dentritic cells. CD4+ cells and CD8+ cells isolated from peripheral blood mononuclear cells treated with soluble cytotoxic T lymphocyte antigen-4 show increased tryptophanyl-tRNA synthetase compared with untreated cells. Possibility that tryptophanyl-tRNA synthetase may be involved in an important mechanism regulating immune response [Boasso 2005]; the vascular endothelial-cadherin-dependent pathway is proposed to link T2-TrpRS to inhibition of new blood vessel formation [Tzima 2005]; ATP + L-tryptophan + tRNATrp -> AMP + diphosphate + L-tryptophanyl-tRNATrp (involvement of heme in regulation of TrpRS aminoacylation activity) [Wakasugi 2007]; ATP + L-tryptophan + tRNATrp -> AMP + diphosphate + L-tryptophanyl-tRNATrp [Yang 2006, Paley 2007, Shen 2006, Guo 2007]; tryptamine induces tryptophanyl-tRNA synthetase-mediated neurodegeneration with neurofibrillary tangles in human cell models, the dietary supplementation with tryptophan as a tryptamine competitor may not counteract the deleterious influence of tryptamine, overview [Paley 2007]; ATP + L-tryptophan + tRNATrp -> AMP + diphosphate + L-tryptophyl-tRNATrp [Wakasugi 2010a, Ghanipour 2009, Wakasugi 2010b, Hansia 2009, Hjelm 2010, Zhou 2010a, Bhattacharyya 2010, Ahn 2016, Nakamoto 2016]; binding of vascular endothelial (VE)-cadherin, the NH2-terminal Trp2 and Trp4 residues of VE-cadherin are docked into the Trp- and adenosine-binding pockets of human TrpRS [Nakamoto 2016]
Substrates and products in Homo sapiens: ATP + L-tryptophan + tRNATrp -> AMP + diphosphate + L-tryptophan-tRNATrp [Kisselev 1993, Ewalt 2002, Yang 2003]; L-tryptophan + ATP <=> L-Trp-adenylate + diphosphate (the enzyme also catalyzes the exchange of diphosphate in the diphosphate-ATP exchange assay) [Jorgensen 2000]; ATP + L-tryptophan + tRNATrp -> AMP + diphosphate + L-tryptophan-tRNATrp (full-length and mini enzyme isoforms) [Liu 2004]; ATP + L-tryptophan + tRNATrp -> AMP + diphosphate + L-tryptophan-tRNATrp (human mini, but not full-length, tryptophanyl-tRNA synthetase may play an important role in the intracellular regulation of protein synthesis under conditions of oxidative stress) [Wakasugi 2005]; ATP + L-tryptophan + tRNATrp -> AMP + diphosphate + L-tryptophanyl-tRNATrp (tRNA substrate from Saccharomyces cerevisiae) [Wakasugi 2007]; ATP + L-tryptophan + tRNATrp -> AMP + diphosphate + L-tryptophanyl-tRNATrp (tRNA substrate from Bos taurus, tryptophan binding pocket structure, overview, two distinct tRNA conformations: uncharged tRNA is bound across the dimer, with anticodon and acceptor stem interacting with separate subunits, in this cross-dimer tRNA complex, the class I enzyme has a class II-like tRNA binding mode, the aminoacylated tRNA is bound only by the anticodon, the acceptor stem being free and having space to interact precisely with EF-1a, suggesting that the product of aminoacylation can be directly handed off to EF-1alpha for the next step of protein synthesis, recognition mechanisms, overview) [Yang 2006]; the enzyme interacts directly with elongation factor 1alpha, which carries charged tRNA to the ribosome [Yang 2006]; ATP + L-tryptophan + tRNATrp -> AMP + diphosphate + L-tryptophanyl-tRNATrp (tRNA substrate from Bos taurus, a two step reaction: the amino acid is first activated by ATP to form an aminoacyl-AMP, which is then transferred to the 3' end of the cognate tRNA to form an aminoacyl-tRNA, the discriminator base A73 of the tRNA is specifically recognized by an alpha-helix of the unique N-terminal domain and the anticodon loop by an alpha-helix insertion of the C-terminal domain, the N-terminal domain is involved in Trp activation, but is not essential for tRNA binding and acylation, tryptophan, anticodon, and acceptor arm recognition mechanisms, overview) [Shen 2006]; ATP + L-tryptophan + tRNATrp -> AMP + diphosphate + L-tryptophanyl-tRNATrp (bovine tRNATrp substrate, a two step reaction, the tryptophanyl-tRNA synthetase is a class I amino acid tRNA-synthetase, that catalyzes tryptophan activation in the absence of its cognate tRNA, cognate tRNA is not obligatory to catalyze amino acid activation, the integrated 3 end of the tRNA is necessary to activate the ATP-diphosphate exchange reaction, overview) [Guo 2007]
Substrates and products in Homo sapiens: vascular endothelial cadherins tryptophan side chains fit into the tryptophan-specific active site of the synthetase [Zhou 2010a]; potential complex formation between TLR4-MD2 and the WRS monomer, putative binding model of TLR4-MD2 with the enzyme WRS homodimer based on a protein-protein docking study, complex crystal structure analysis, overview [Ahn 2016]
Cofactors in Homo sapiens: ATP [Ewalt 2002, Paley 1999, Jorgensen 2000, Yu 2004, Ivanova 1998, Liu 2004, Yang 2003, Xu 2001, Wakasugi 2007, Yang 2006, Paley 2007, Shen 2006, Guo 2007, Wakasugi 2010a, Ghanipour 2009, Wakasugi 2010b, Hansia 2009, Hjelm 2010, Zhou 2010a, Bhattacharyya 2010, Ahn 2016, Nakamoto 2016]
Metals and ions in Homo sapiens: Mg2+ (required) [Xu 2001, Ahn 2016, Nakamoto 2016]; Mg2+ [Wakasugi 2007, Yang 2006, Paley 2007, Shen 2006, Guo 2007]; no effects by Fe2+ and diphosphate [Wakasugi 2007]; Zn2+ (TrpRS is a Zn2+-binding protein, highly activates the enzyme, the activation effect is reduced by protoporphyrin IX, overview) [Wakasugi 2007]; Zn2+ (enhances activity) [Wakasugi 2010a]; Zn2+ [Wakasugi 2010b]
Activators (+) in Homo sapiens: interferon gamma (strong upregulation of the alternatively spliced truncated mini enzyme form) [Ewalt 2002]; interferons (interferons alpha, beta, and gamma, induction of accumulation of the enzyme, organelle-specific, the highest content is observed in the cytoplasm, followd by the nucleolus and the nucleus, the latter with a low enzyme content) [Ivanova 1998]; interferon gamma (strongly stimulates and regulates the expression of the enzyme isoforms via 2 specific interferon-gamma-sensitive promoters that are additionally regulated by the interferon regulatory factor 1) [Liu 2004]; interferon regulatory factor 1 (stimulates and regulates the enzyme isoforms expression via 2 specific interferon-gamma-sensitive promoters that are additionally regulated by the interferon gamma) [Liu 2004]; glyceraldehyde 3-phosphate dehydrogenase (the oxidized form of glyceraldehyde 3-phosphate dehydrogenase interacts with both full-length and mini tryptophanyl-tRNA synthetase and specifically stimulates the aminoacylation potential of mini, but not full-length tryptophanyl-tRNA synthetase. In contrast, reduced glyceraldehyde 3-phosphate dehydrogenase does not bind to tryptophanyl-tRNA synthetase and does not influence their aminoacylation activity) [Wakasugi 2005]; hemin (heme can interact strongly with Zn2+-depleted full-length TrpRS, but not the Zn2+-bound enzyme, with a stoichiometric heme:protein ratio of 1:1 to enhance the aminoacylation activity significantly, involvement of heme in regulation of TrpRS aminoacylation activity, overview) [Wakasugi 2007]; TrpRS is highly upregulated by interferon-gamma, IFN-gamma [Wakasugi 2007]; tryptamine induces tryptophanyl-tRNA synthetase-mediated neurodegeneration with neurofibrillary tangles in human cell models, overview [Paley 2007]; heme (enhances activity) [Wakasugi 2010a]; heme [Wakasugi 2010b]; Zn2+ [Wakasugi 2010b]
Inhibitors (-) in Homo sapiens: tryptamine (competitive, inhibition of the enzyme leads to inhibition of protein biosynthesis, tryptamine stabilizes the enzyme) [Paley 1999]; succinylacetone (a heme biosynthesis inhibitor, inhibit cellular TrpRS activity in IFN-gamma-activated cells without affecting TrpRS protein expression) [Wakasugi 2007]; L-tryptophan (product inhibition at physiologic concentrations) [Paley 2007]; tryptamine (a metabolic tryptophan analog that acts as a potent competitive inhibitor of TrpRS, overview) [Paley 2007]; the full-length-WRS-induced TNF-alpha and MIP-1alpha production is significantly inhibited when TLR4, MD2, and TLR2 (to lesser degree) are suppressed [Ahn 2016]
KM in Homo sapiens: 0.027 mM for L-tryptophan (pH 9.0, 22°C, recombinant enzyme, exchange assay) [Jorgensen 2000]; 0.4 mM for ATP (pH 9.0, 22°C, recombinant enzyme, exchange assay) [Jorgensen 2000]; 0.0011 mM for tRNATrp (pH 7.5, 30°C, recombinant enzyme) [Xu 2001]; 0.0074 mM for L-tryptophan (pH 7.5, 30°C, recombinant enzyme) [Xu 2001]; 0.088 mM for ATP (pH 7.5, 30°C, recombinant enzyme) [Xu 2001]; kinetics of diverse recombinant mutant enzymes, overview [Shen 2006]; 0.00121 mM for tRNATrp (pH 7.5, 30°C, recombinant wild-type enzyme) [Shen 2006]; 0.00029 mM for tRNATrp (pH 7.5, 30°C, mutant V85K) [Guo 2007]; 0.0013 mM for tRNATrp (pH 7.5, 30°C, wild-type enzyme) [Guo 2007]; 0.00141 mM for tRNATrp (pH 7.5, 30°C, mutant V85A) [Guo 2007]; 0.00184 mM for tRNATrp (pH 7.5, 30°C, mutant V90A) [Guo 2007]; 0.00214 mM for tRNATrp (pH 7.5, 30°C, mutant V85S) [Guo 2007]; 0.00223 mM for tRNATrp (pH 7.5, 30°C, mutant V85A/V90A) [Guo 2007]; 0.0052 mM for tRNATrp (pH 7.5, 30°C, mutant V90S) [Guo 2007]; 0.0085 mM for tRNATrp (pH 7.5, 30°C, mutant V85E) [Guo 2007]; 0.0248 mM for tRNATrp (pH 7.5, 30°C, mutant V85L) [Guo 2007]
kcat in Homo sapiens: 1.2 s-1 for L-tryptophan (pH 9.0, 22°C, recombinant enzyme, exchange assay) [Jorgensen 2000]; 1.4 s-1 for ATP (pH 9.0, 22°C, recombinant enzyme, exchange assay) [Jorgensen 2000]; 1 s-1 for tRNATrp (pH 7.5, 30°C, recombinant enzyme) [Xu 2001]; 1.1 s-1 for ATP (pH 7.5, 30°C, recombinant enzyme) [Xu 2001]; 1.1 s-1 for L-tryptophan (pH 7.5, 30°C, recombinant enzyme) [Xu 2001]; 1.33 s-1 for tRNATrp (pH 7.5, 30°C, recombinant wild-type enzyme) [Shen 2006]; 0.0009 s-1 for tRNATrp (pH 7.5, 30°C, mutant V85K) [Guo 2007]; 0.02 s-1 for tRNATrp (pH 7.5, 30°C, mutant V85E) [Guo 2007]; 0.028 s-1 for tRNATrp (pH 7.5, 30°C, mutant V85S) [Guo 2007]; 0.047 s-1 for tRNATrp (pH 7.5, 30°C, mutant V85A/V90A) [Guo 2007]; 0.063 s-1 for tRNATrp (pH 7.5, 30°C, mutant V90S) [Guo 2007]; 0.48 s-1 for tRNATrp (pH 7.5, 30°C, mutant V85A) [Guo 2007]; 1.37 s-1 for tRNATrp (pH 7.5, 30°C, wild-type enzyme) [Guo 2007]; 1.39 s-1 for tRNATrp (pH 7.5, 30°C, mutant V90A) [Guo 2007]; 3.3 s-1 for tRNATrp (pH 7.5, 30°C, mutant V85L) [Guo 2007]; 5.11 s-1 for tRNATrp (pH 7.5, 30°C, mutant V85L) [Guo 2007]
Specific activity in Homo sapiens: 0.0018 µmol/min/mg (purified enzyme) [Xu 2001]; recombinant wild-type and mutant enzymes [Shen 2006]
Function in Homo sapiens: physiological function (TrpRS is an aminoacyl-tRNA synthetase involved in protein synthesis and regulation of RNA transcription and translation and is an inhibitor of angiogenesis) [Ghanipour 2009]; malfunction (the full-length-WRS-induced TNF-alpha and MIP-1alpha production is significantly inhibited when TLR4, MD2, and TLR2 (to lesser degree) are suppressed, human full-length-WRS-induced neutrophil infiltration is almost ablated in the TLR4-/- and MD2-/- mice, and partially reduced in TLR2-/- mice. Although truncated WRS mutant lacking N47 can bring the two TLR4-MD2 complexes into proximity through homodimerization of the WRS catalytic domain, it may not be able to induce the functional dimerization of TLR4-MD2 to activate downstream signalling) [Ahn 2016]; physiological function (the secreted tryptophanyl-tRNA synthetase is a primary defence system against infection, it functions as an intrinsic defensive factor against infection. Full-length WRS responds promptly to pathogens before the onset of innate immune responses. Prompt secretion of enzyme WRS from cultured human peripheral blood mononuclear cells (PBMCs) following infection with Salmonella typhimurium, Escherichia coli, Listeria monocytogenes, Staphylococcus aureus, and Candida albicans. Human full-length-WRS as an endogenous ligand of TLR4, which promptly triggers innate immunity against infection. Proposed working mechanism of full-length-WRS for TLR4-MD2 activation, overview) [Ahn 2016]; malfunction (the angiostatic agent tryptophanyl-tRNA synthetase (TrpRS) is a dysregulated protein in oral squamous cell carcinoma (OSCC) based on a proteomics approach. TrpRS expression positively correlates with tumor stage, overall TNM stage, perineural invasion and tumor depth. TrpRS knockdown reduces cell viability and oral cancer cell migration and invasion) [Lee 2015]; both full-length TrpRS and mini-TrpRS splicing variants can be mobilized for exocytosis from endothelial cells, and the secreted TrpRS is cleaved by extracellular proteases to produce two additional N-terminally truncated fragments: T1-TrpRS (residues 71-471) and T2-TrpRS (residues 94-471). Extracellular treatment of TrpRS promotes cell invasion in oral cancer cells [Lee 2015]; physiological function (secreted TrpRS promotes OSCC progression via an extrinsic pathway) [Lee 2015]; malfunction (a human mini K153Q TrpRS mutant cannot inhibit VEGF-stimulated HUVEC migration and cannot bind to the extracellular domain of VE-cadherin) [Nakamoto 2016]
Function in Homo sapiens: tryptophanyl-tRNA synthetase (TrpRS) exists in two forms: a full-length TrpRS and a mini TrpRS. Both human and bovine mini TrpRSs inhibit VEGF-induced endothelial migration, whereas zebrafish mini TrpRS and Arabidopsis thaliana wild-type TrpRS do not. The bovine full-length TrpRS and zebrafish full-length TrpRS have no effect on VEGF-stimulated HUVEC chemotaxis [Nakamoto 2016]; physiological function (aminoacyl-tRNA synthetases catalyze the first step of protein synthesis, which comprises the aminoacylation of their cognate tRNAs. Noncanonical functions distinct from aminoacylation are reported, such as the cell-signaling functions of human tryptophanyl-tRNA synthetase (TrpRS) and tyrosyl-tRNA synthetase (TyrRS) in pathways connected to the immune system or angiogenesis. Human mini, but not full-length, TrpRS is an angiostatic factor. The interaction between mini TrpRS and the extracellular domain of vascular endothelial (VE) cadherin is crucial for its angiostatic activity. The Lys153 residue of human mini TrpRS is a VE-cadherin binding site and is therefore crucial for its angiostatic activity, molecular mechanism of the angiostatic activity of human mini TrpRS, overview. VE-cadherin belongs to the cadherin superfamily of cell-cell adhesion molecules and plays a key role in vascular endothelial growth factor (VEGF)-mediated endothelial survival, endothelial barrier function, and angiogenesis) [Nakamoto 2016]
Localisation in Homo sapiens: mitochondrion [Jorgensen 2000]; cytoplasm (especially the periphery) [Ivanova 1998]; interferons alpha, beta, and gamma induce organelle-specific accumulation of the enzyme, the highest content is observed in the cytoplasm, followd by the nucleolus and the nucleus, the latter with a low enzyme content [Ivanova 1998]; nucleolus [Ivanova 1998]; nucleus (low content) [Ivanova 1998]; extracellular (enzyme is secreted into the extracellular region of vascular endothelial cells) [Kise 2004]; cytoplasm (WARS) [Hjelm 2010]; mitochondrion (WARS2) [Hjelm 2010]; cytoplasm [Ahn 2016, Nakamoto 2016]; extracellular (the enzyme is secreted in N-terminal truncated form or in full-length form. The full-length wild-type enzyme, but not the short form, is rapidly secreted upon pathogen infection to prime innate immunity. Blood levels of full-length WRS are increased in sepsis patients, but not in those with sterile inflammation. Full-length WRS is secreted from monocytes and directly bound to macrophages via a toll-like receptor 4 (TLR4)-myeloid differentiation factor 2 (MD2) complex to induce phagocytosis and chemokine production) [Ahn 2016]; cell surface [Lee 2015]; extracellular (the enzyme is secreted) [Lee 2015]; subcellular localization study [Lee 2015]
Source tissue in Homo sapiens: blood [Ewalt 2002]; endothelium (umbilical vein) [Ewalt 2002]; lung [Ewalt 2002]; tissue-specific gen expression [Ewalt 2002]; placenta [Ewalt 2002]; spleen [Ewalt 2002]; testis [Ewalt 2002]; trachea [Ewalt 2002]; umbilical vein (endothelial cell) [Ewalt 2002, Liu 2004]; HeLa cell (original cell line and a tryptamine-resistant subline, the latter exhibiting a lower growth rate with a higher tendency to form monolayer instead of multilayers) [Paley 1999]; J-96 cell (monocyte) [Ivanova 1998]; endothelial cell (umbilical vein) [Liu 2004]; HeLa cell [Liu 2004, Wakasugi 2007]; dendritic cell (monocyte-derived mature) [Boasso 2005]; peripheral blood mononuclear cell (CD4+ cell, CD8+ cell) [Boasso 2005]; endothelial cell [Tzima 2005]; vascular endothelial cell [Kise 2004]; SH-SY5Y cell [Paley 2007]; colorectal cancer cell [Ghanipour 2009]; liver [Hjelm 2010]; RT-4 cell [Hjelm 2010]; tonsil [Hjelm 2010]; U-251 MG cell [Hjelm 2010]; cell culture (peripheral blood mononuclear cells) [Ahn 2016]; macrophage [Ahn 2016]; monocyte [Ahn 2016]; full-length WRS is secreted from monocytes and directly bound to macrophages via a toll-like receptor 4 (TLR4)-myeloid differentiation factor 2 (MD2) complex to induce phagocytosis and chemokine production [Ahn 2016]; TrpRS levels are significantly higher in tumor cells from metastatic lymph nodes than in corresponding primary tumor cells [Lee 2015]; OC-3 cell [Lee 2015]; oral squamous cell carcinoma cell (enzyme TrpRS is overexpressed in OSCC tissues (139/146, 95.2%) compared with adjacent normal tissues. TrpRS knockdown or treatment with conditioned media obtained from TrpRS-knockdown cells significantly reduce oral cancer cell viability and invasiveness. TrpRS overexpression promotes cell migration and invasion. In addition, the extracellular addition of TrpRS rescues the invasion ability of TrpRS-knockdown cells. No significant association between TrpRS level and gender, age or N stage) [Lee 2015]
Post-translational modification in Homo sapiens: proteolytic modification (regulated mechanism, the C-terminal domain of the enzyme, which has anti-angiogenic activity and inhibits immune cells, is isolated by proteolytic cleavage or alternative splicing, the mini enzyme is a potent inhibitor of blood vessel development, the full-length enzyme is inactive, enzyme N-terminally processed by elastase, resulting in 2 different forms T1 and T2, has also anti-angiogenic activity) [Ewalt 2002]; phosphoprotein [Paley 1999]; proteolytic modification (a full-length and 3 N-terminal truncated enzyme forms by alternative splicing and proteolytic cleavage, the shortest fragment comprises the catalytic activity) [Yu 2004]; both full-length TrpRS and mini-TrpRS can be mobilized for exocytosis from endothelial cells, and the secreted TrpRS is cleaved by extracellular proteases to produce two additional N-terminally truncated fragments: T1-TrpRS (residues 71-471) and T2-TrpRS (residues 94-471) [Lee 2015]
Variants in Homo sapiens: D382-TIEEHR-Q389 (deletion of the tRNA anticodon-binding domain insertion, consisting of eight residues in the human TrpRS, abolishes the apoptotic activity of the enzyme for endothelial cells, whereas its translational catalysis and cell-binding activities remain unchanged) [Kise 2004]; H129A (site-directed mutagenesis, hemin binding capacity of the mutant enzymes compared to the wild-type enzyme, overview) [Wakasugi 2007]; H130R (site-directed mutagenesis, the Zn2+-unbound mutant cannot bind heme in contrast to the Zn2+-free wild-type enzyme) [Wakasugi 2007]; H140A (site-directed mutagenesis, hemin binding capacity of the mutant enzymes compared to the wild-type enzyme, overview) [Wakasugi 2007]; H170A (site-directed mutagenesis, hemin binding capacity of the mutant enzymes compared to the wild-type enzyme, overview) [Wakasugi 2007]; H173A (site-directed mutagenesis, hemin binding capacity of the mutant enzymes compared to the wild-type enzyme, overview) [Wakasugi 2007]; H257A (site-directed mutagenesis, hemin binding capacity of the mutant enzymes compared to the wild-type enzyme, overview) [Wakasugi 2007]; H336A (site-directed mutagenesis, hemin binding capacity of the mutant enzymes compared to the wild-type enzyme, overview) [Wakasugi 2007]; H375A (site-directed mutagenesis, hemin binding capacity of the mutant enzymes compared to the wild-type enzyme, overview) [Wakasugi 2007]; H387A (site-directed mutagenesis, hemin binding capacity of the mutant enzymes compared to the wild-type enzyme, overview) [Wakasugi 2007]; H445A (site-directed mutagenesis, hemin binding capacity of the mutant enzymes compared to the wild-type enzyme, overview) [Wakasugi 2007]; H73A (site-directed mutagenesis, hemin binding capacity of the mutant enzymes compared to the wild-type enzyme, overview) [Wakasugi 2007]; construction of truncated enzyme variants, hemin binding capacities, overview [Wakasugi 2007]; preparation of alpha17 deletion mini-TrpRS, DELTAD382Q389, by site-directed mutagensis, overview [Yang 2006]; D99A (site-directed mutagenesis, the mutant shows reduced kcat and activity compared to the wild-type enzyme) [Shen 2006]; D99E (site-directed mutagenesis, the mutant shows slightly reduced activity and kcat compared to the wild-type enzyme) [Shen 2006]; D99K (site-directed mutagenesis, the mutant shows reduced kcat and activity compared to the wild-type enzyme) [Shen 2006]; D99V (site-directed mutagenesis, the mutant shows reduced kcat and activity compared to the wild-type enzyme) [Shen 2006]
Variants in Homo sapiens: K102A (site-directed mutagenesis, the mutant shows reduced kcat and activity compared to the wild-type enzyme) [Shen 2006]; K102D (site-directed mutagenesis, the mutant shows reduced kcat and activity compared to the wild-type enzyme) [Shen 2006]; K102I (site-directed mutagenesis, the mutant shows reduced kcat and activity compared to the wild-type enzyme) [Shen 2006]; K102R (site-directed mutagenesis, the mutant shows slightly reduced activity and reduced kcat compared to the wild-type enzyme) [Shen 2006]; K431A (site-directed mutagenesis, the mutant shows reduced kcat and activity compared to the wild-type enzyme) [Shen 2006]; K431D (site-directed mutagenesis, the mutant shows reduced kcat and activity compared to the wild-type enzyme) [Shen 2006]; K431I (site-directed mutagenesis, the mutant shows reduced kcat and activity compared to the wild-type enzyme) [Shen 2006]; K431R (site-directed mutagenesis, the mutant shows reduced kcat and activity compared to the wild-type enzyme) [Shen 2006]; Q194A (site-directed mutagenesis, the mutant shows reduced kcat and activity compared to the wild-type enzyme) [Shen 2006]; Q194L (site-directed mutagenesis, the mutant is inactive) [Shen 2006]; R106A (site-directed mutagenesis, the mutant shows reduced kcat and activity compared to the wild-type enzyme) [Shen 2006]; R106D (site-directed mutagenesis, the mutant shows reduced kcat and activity compared to the wild-type enzyme) [Shen 2006]; R106I (site-directed mutagenesis, the mutant shows reduced kcat and activity compared to the wild-type enzyme) [Shen 2006]; R106K (site-directed mutagenesis, the mutant shows slightly reduced activity and reduced kcat compared to the wild-type enzyme) [Shen 2006]; Y159A (site-directed mutagenesis, the mutant shows reduced kcat and activity compared to the wild-type enzyme) [Shen 2006]; Y159F (site-directed mutagenesis, the mutant shows slightly reduced activity and reduce kcat compared to the wild-type enzyme) [Shen 2006]; I311E (mutation located at the appended beta1-beta2 hairpin and the AIDQ sequence of TrpRS that switch this enzyme to a tRNA-dependent mode in the tryptophan activation step) [Guo 2007]; I311V (mutation located at the appended beta1-beta2 hairpin and the AIDQ sequence of TrpRS that switch this enzyme to a tRNA-dependent mode in the tryptophan activation step) [Guo 2007]; V85A (mutation located at the appended beta1-beta2 hairpin and the AIDQ sequence of TrpRS that switch this enzyme to a tRNA-dependent mode in the tryptophan activation step, the mutant shows decreased, but visible tryptophan activation activity in the ATP-diphosphate exchange reaction) [Guo 2007]

References:
[Kisselev 1993] Kisselev, L.L. Mammalian tryptophanyl-tRNA synthetases (1993), Biochimie, 75, 1027-1039.
[Ewalt 2002] Ewalt, K.L.; Schimmel, P. Activation of angiogenic signaling pathways by two human tRNA synthetases (2002), Biochemistry, 41, 13344-13349.
[Paley 1999] Paley, E.L. Tryptamine-mediated stabilization of tryptophanyl-tRNA synthetase in human cervical carcinoma cell line (1999), Cancer Lett., 137, 1-7.
[Jorgensen 2000] Jorgensen, R.; Sogaard, T.M.; Rossing, A.B.; Martensen, P.M.; Justesen, J. Identification and characterization of human mitochondrial tryptophanyl-tRNA synthetase (2000), J. Biol. Chem., 275, 16820-16826.
[Yu 2004] Yu, Y.; Liu, Y.; Shen, N.; Xu, X.; Xu, F.; Jia, J.; Jin, Y.; Arnold, E.; Ding, J. Crystal structure of human tryptophanyl-tRNA synthetase catalytic fragment: insights into substrate recognition, tRNA binding, and angiogenesis activity (2004), J. Biol. Chem., 279, 8378-8388.
[Ivanova 1998] Ivanova, Y.L.; Cherni, N.E.; Narovlyanskii, A.N.; Amchenkova, A.M.; Turpaev, K.T.; Popenko, V.I. Distribution of tryptophanyl-tRNA synthetase in interferon-treated human monocytes (1998), Mol. Biol., 32, 736-742.
[Liu 2004] Liu, J.; Shue, E.; Ewalt, K.L.; Schimmel, P. A new gamma-interferon-inducible promoter and splice variants of an anti-angiogenic human tRNA synthetase (2004), Nucleic Acids Res., 32, 719-727.
[Yang 2003] Yang, X.L.; Otero, F.J.; Skene, R.J.; McRee, D.E.; Schimmel, P.; de Pouplana, L.R. Crystal structures that suggest late development of genetic code components for differentiating aromatic side chains (2003), Proc. Natl. Acad. Sci. USA, 100, 15376-15380.
[Xu 2001] Xu, F.; Jia, J.; Jin, Y.; Wang, D.T. High-level expression and single-step purification of human tryptophanyl-tRNA synthetase (2001), Protein Expr. Purif., 23, 296-300.
[Wakasugi 2005] Wakasugi, K.; Nakano, T.; Morishima, I. Oxidative stress-responsive intracellular regulation specific for the angiostatic form of human tryptophanyl-tRNA synthetase (2005), Biochemistry, 44, 225-232.
[Boasso 2005] Boasso, A.; Herbeuval, J.P.; Hardy, A.W.; Winkler, C.; Shearer, G.M. Regulation of indoleamine 2,3-dioxygenase and tryptophanyl-tRNA-synthetase by CTLA-4-Fc in human CD4+ T cells (2005), Blood, 105, 1574-1581.
[Tzima 2005] Tzima, E.; Reader, J.S.; Irani-Tehrani, M.; Ewalt, K.L.; Schwartz, M.A.; Schimmel, P. VE-cadherin links tRNA synthetase cytokine to anti-angiogenic function (2005), J. Biol. Chem., 280, 2405-2408.
[Kise 2004] Kise, Y.; Lee, S.W.; Park, S.G.; Fukai, S.; Sengoku, T.; Ishii, R.; Yokoyama, S.; Kim, S.; Nureki, O. A short peptide insertion crucial for angiostatic activity of human tryptophanyl-tRNA synthetase (2004), Nat. Struct. Mol. Biol., 11, 149-156.
[Yang 2004] Yang, X.L.; Schimmel, P.; Ewalt, K.L. Relationship of two human tRNA synthetases used in cell signaling (2004), Trends Biochem. Sci., 29, 250-256.
[Wakasugi 2007] Wakasugi, K. Human tryptophanyl-tRNA synthetase binds with heme to enhance its aminoacylation activity (2007), Biochemistry, 46, 11291-11298.
[Yang 2006] Yang, X.L.; Otero, F.J.; Ewalt, K.L.; Liu, J.; Swairjo, M.A.; Koehrer, C.; RajBhandary, U.L.; Skene, R.J.; McRee, D.E.; Schimmel, P. Two conformations of a crystalline human tRNA synthetase-tRNA complex: implications for protein synthesis (2006), EMBO J., 25, 2919-2929.
[Paley 2007] Paley, E.L.; Denisova, G.; Sokolova, O.; Posternak, N.; Wang, X.; Brownell, A.L. Tryptamine induces tryptophanyl-tRNA synthetase-mediated neurodegeneration with neurofibrillary tangles in human cell and mouse models (2007), Neuromolecular Med., 9, 55-82.
[Shen 2006] Shen, N.; Guo, L.; Yang, B.; Jin, Y.; Ding, J. Structure of human tryptophanyl-tRNA synthetase in complex with tRNATrp reveals the molecular basis of tRNA recognition and specificity (2006), Nucleic Acids Res., 34, 3246-3258.
[Guo 2007] Guo, L.T.; Chen, X.L.; Zhao, B.T.; Shi, Y.; Li, W.; Xue, H.; Jin, Y.X. Human tryptophanyl-tRNA synthetase is switched to a tRNA-dependent mode for tryptophan activation by mutations at V85 and I311 (2007), Nucleic Acids Res., 35, 5934-5943.
[Shen 2008] Shen, N.; Zhou, M.; Yang, B.; Yu, Y.; Dong, X.; Ding, J. Catalytic mechanism of the tryptophan activation reaction revealed by crystal structures of human tryptophanyl-tRNA synthetase in different enzymatic states (2008), Nucleic Acids Res., 36, 1288-1299.
[Wakasugi 2010a] Wakasugi, K. An exposed cysteine residue of human angiostatic mini tryptophanyl-tRNA synthetase (2010), Biochemistry, 49, 3156-3160.
[Ghanipour 2009] Ghanipour, A.; Jirstroem, K.; Ponten, F.; Glimelius, B.; Pahlman, L.; Birgisson, H. The prognostic significance of tryptophanyl-tRNA synthetase in colorectal cancer (2009), Cancer Epidemiol. Biomarkers Prev., 18, 2949-2956.
[Wakasugi 2010b] Wakasugi, K. Species-specific differences in the regulation of the aminoacylation activity of mammalian tryptophanyl-tRNA synthetases (2010), FEBS Lett., 584, 229-232.
[Hansia 2009] Hansia, P.; Ghosh, A.; Vishveshwara, S. Ligand dependent intra and inter subunit communication in human tryptophanyl tRNA synthetase as deduced from the dynamics of structure networks (2009), Mol. Biosyst., 5, 1860-1872.
[Hjelm 2010] Hjelm, B.; Fernandez, C.D.; Loefblom, J.; Stahl, S.; Johannesson, H.; Rockberg, J.; Uhlen, M. Exploring epitopes of antibodies toward the human tryptophanyl-tRNA synthetase (2010), N. Biotechnol., 27, 129-137.
[Zhou 2010a] Zhou, Q.; Kapoor, M.; Guo, M.; Belani, R.; Xu, X.; Kiosses, W.B.; Hanan, M.; Park, C.; Armour, E.; Do, M.H.; Nangle, L.A.; Schimmel, P.; Yang, X.L. Orthogonal use of a human tRNA synthetase active site to achieve multifunctionality (2010), Nat. Struct. Mol. Biol., 17, 57-61.
[Bhattacharyya 2010] Bhattacharyya, M.; Ghosh, A.; Hansia, P.; Vishveshwara, S. Allostery and conformational free energy changes in human tryptophanyl-tRNA synthetase from essential dynamics and structure networks (2010), Proteins, 78, 506-517.
[Ahn 2016] Ahn, Y.H.; Park, S.; Choi, J.J.; Park, B.K.; Rhee, K.H.; Kang, E.; Ahn, S.; Lee, C.H.; Lee, J.S.; Inn, K.S.; Cho, M.L.; Park, S.H.; Park, K.; Park, H.J.; Lee, J.H.; Park, J.W.; Kwon, N.H.; Shim, H.; Han, B.W.; Kim, P.; Lee, J.Y.; Jeon, Y.; Huh, J.W.; Jin, M.; Kim, S. Secreted tryptophanyl-tRNA synthetase as a primary defence system against infection (2016), Nat. Microbiol., 2, 16191 .
[Lee 2015] Lee, C.W.; Chang, K.P.; Chen, Y.Y.; Liang, Y.; Hsueh, C.; Yu, J.S.; Chang, Y.S.; Yu, C.J. Overexpressed tryptophanyl-tRNA synthetase, an angiostatic protein, enhances oral cancer cell invasiveness (2015), Oncotarget, 6, 21979-21992 .
[Nakamoto 2016] Nakamoto, T.; Miyanokoshi, M.; Tanaka, T.; Wakasugi, K. Identification of a residue crucial for the angiostatic activity of human mini tryptophanyl-tRNA synthetase by focusing on its molecular evolution (2016), Sci. Rep., 6, 24750 .